MNXR121361: reaction in the MetaNetX namespace

Reaction: CDP-choline (MNXM1103046) + GalNAc-GalNAc-(Rib-ol)-P-Glc-AATGal-PP-undecaprenol (MNXM164783) = CMP (MNXM1103302) + (Chol-P-GalNAc)-GalNAc-(Rib-ol)-P-Glc-AATGal-PP-undecaprenol (MNXM163976) + H(+) (MNXM1)
Mass and charge balanced.
Compounds:
- CDP-choline (MNXM1103046; chebi:58779), C14H25N4O11P2, charge -1, SMILES C[N+](C)(C)CCOP(=O)([O-])OP(=O)([O-])OC[C@H]1O[C@@H](N2C=CC(N)=NC2=O)[C@H](O)[C@@H]1O
- GalNAc-GalNAc-(Rib-ol)-P-Glc-AATGal-PP-undecaprenol (MNXM164783; metacycM:CPD-19326), C90H151N4O32P3, charge -2, SMILES CC(=O)N[C@H]1[C@@H](O[C@H]2[C@@H](O)[C@@H](CO)O[C@@H](OC[C@H](O)[C@H](O)[C@H](O)COP(=O)([O-])OC[C@H]3O[C@@H](O[C@H]4[C@@H]([NH3+])[C@@H](C)O[C@@H](OP(=O)([O-])OP(=O)([O-])OC/C=C(/C)CC/C=C(/C)CC/C=C(/C)CC/C=C(/C)CC/C=C(/C)CC/C=C(/C)CC/C=C(/C)CC/C=C(/C)CC/C=C(\C)CC/C=C(\C)CCC=C(C)C)[C@@H]4NC(C)=O)[C@H](O)[C@@H](O)[C@@H]3O)[C@@H]2NC(C)=O)O[C@H](CO)[C@H](O)[C@@H]1O
- CMP (MNXM1103302; chebi:60377), C9H12N3O8P, charge -2, SMILES NC1=NC(=O)N([C@@H]2O[C@H](COP(=O)([O-])[O-])[C@@H](O)[C@H]2O)C=C1
- (Chol-P-GalNAc)-GalNAc-(Rib-ol)-P-Glc-AATGal-PP-undecaprenol (MNXM163976; metacycM:CPD-19327), C95H163N5O35P4, charge -2, SMILES CC(=O)N[C@H]1[C@@H](O[C@H]2[C@@H](O)[C@@H](CO)O[C@@H](OC[C@H](O)[C@H](O)[C@H](O)COP(=O)([O-])OC[C@H]3O[C@@H](O[C@H]4[C@@H]([NH3+])[C@@H](C)O[C@@H](OP(=O)([O-])OP(=O)([O-])OC/C=C(/C)CC/C=C(/C)CC/C=C(/C)CC/C=C(/C)CC/C=C(/C)CC/C=C(/C)CC/C=C(/C)CC/C=C(/C)CC/C=C(\C)CC/C=C(\C)CCC=C(C)C)[C@@H]4NC(C)=O)[C@H](O)[C@@H](O)[C@@H]3O)[C@@H]2NC(C)=O)O[C@H](COP(=O)([O-])OCC[N+](C)(C)C)[C@H](O)[C@@H]1O
- H(+) (MNXM1; mnx:PROTON), H, charge 1, SMILES [H+]
EC numbers: 2.7.8

The same reaction in each source database:
- MetaCyc RXN-18046: CDP-choline + GalNAc-GalNAc-(Rib-ol)-P-Glc-AATGal-PP-undecaprenol => (Chol-P-GalNAc)-GalNAc-(Rib-ol)-P-Glc-AATGal-PP-undecaprenol + CMP + H+
- ModelSEED rxn44837: CDPcholine + GalNAc-GalNAc-(Rib-ol)-P-Glc-AATGal-PP-undecaprenol = CMP + H+ + (Chol-P-GalNAc)-GalNAc-(Rib-ol)-P-Glc-AATGal-PP-undecaprenol
